hydroperoxy fatty acid reductase
Rhea reaction RHEA:50876

Enzyme classification: EC 1.11.1.22, hydroperoxy fatty acid reductase
Equation: a hydroperoxy polyunsaturated fatty acid + NADPH + H(+) = a hydroxy polyunsaturated fatty acid + NADP(+) + H2O
Left side:
- a hydroperoxy polyunsaturated fatty acid [hydroperoxy polyunsaturated fatty acid anion]: CHEBI:134019; formula CHO4R, charge -1; SMILES O=C([O-])[1*]OO
- NADPH [NADPH(4−)]: CHEBI:57783; formula C21H26N7O17P3, charge -4; SMILES NC(=O)C1=CN([C@@H]2O[C@H](COP(=O)([O-])OP(=O)([O-])OC[C@H]3O[C@@H](n4cnc5c(N)ncnc54)[C@H](OP(=O)([O-])[O-])[C@@H]3O)[C@@H](O)[C@H]2O)C=CC1
- H(+) [hydron]: CHEBI:15378; formula H, charge 1; SMILES [H+]
Right side:
- a hydroxy polyunsaturated fatty acid [hydroxy polyunsaturated fatty acid anion]: CHEBI:131871; formula CHO3R, charge -1; SMILES O=C([O-])[1*]O
- NADP(+) [NADP(3−)]: CHEBI:58349; formula C21H25N7O17P3, charge -3; SMILES NC(=O)c1ccc[n+]([C@@H]2O[C@H](COP(=O)([O-])OP(=O)([O-])OC[C@H]3O[C@@H](n4cnc5c(N)ncnc54)[C@H](OP(=O)([O-])[O-])[C@@H]3O)[C@@H](O)[C@H]2O)c1
- H2O [water]: CHEBI:15377; formula H2O, charge 0; SMILES O
Reaction SMILES (left to right): O=C([O-])[1*]OO.NC(=O)C1=CN([C@@H]2O[C@H](COP(=O)([O-])OP(=O)([O-])OC[C@H]3O[C@@H](N4C=NC5=C4N=CN=C5N)[C@H](OP(=O)([O-])[O-])[C@@H]3O)[C@@H](O)[C@H]2O)C=CC1.[H+]>>O=C([O-])[1*]O.NC(=O)C1=CC=C[N+]([C@@H]2O[C@H](COP(=O)([O-])OP(=O)([O-])OC[C@H]3O[C@@H](N4C=NC5=C4N=CN=C5N)[C@H](OP(=O)([O-])[O-])[C@@H]3O)[C@@H](O)[C@H]2O)=C1.[H]O[H]
Status: approved, chemically balanced.
Cross-references: MetaCyc RXN-13944

Enzymes curated in Swiss-Prot (2 proteins, 1 organisms):
- Synechocystis sp. (strain ATCC 27184 / PCC 6803 / Kazusa): gpx2, Hydroperoxy fatty acid reductase Gpx2 (P73824; experimental; PMID:11418106); gpx1, Hydroperoxy fatty acid reductase gpx1 (P74250; experimental; PMID:11418106)

Literature: PMID:15347790, PMID:11418106
